Organism: Natronomonas pharaonis (strain ATCC 35678 / DSM 2160 / CIP 103997 / JCM 8858 / NBRC 14720 / NCIMB 2260 / Gabara) (Halobacterium pharaonis)

Sub-pathway: L-tryptophan from chorismate
Step 2 of 5: Anthranilate phosphoribosyltransferase, gene trpD (NP_3338A), UniProt Q3IQ38, EC 2.4.2.18
  N-(5-phospho-beta-D-ribosyl)anthranilate + diphosphate = 5-phospho-alpha-D-ribose 1-diphosphate + anthranilate [RHEA:11768]
  Cofactors: Mg(2+)
  Evidence for the pathway: by sequence model
Step 3 of 5: N-(5'-phosphoribosyl)anthranilate isomerase, gene trpF (NP_3340A), UniProt Q3IQ37, EC 5.3.1.24
  N-(5-phospho-beta-D-ribosyl)anthranilate = 1-(2-carboxyphenylamino)-1-deoxy-D-ribulose 5-phosphate [RHEA:21540]
  Evidence for the pathway: by sequence model
Step 5 of 5: Tryptophan synthase alpha chain, gene trpA (NP_3162A), UniProt Q3IQC4, EC 4.2.1.20
  (1S,2R)-1-C-(indol-3-yl)glycerol 3-phosphate + L-serine = D-glyceraldehyde 3-phosphate + L-tryptophan + H2O [RHEA:10532]
  Evidence for the pathway: by sequence model

Pathway: L-tryptophan biosynthesis (amino-acid biosynthesis) in Natronomonas pharaonis (strain ATCC 35678 / DSM 2160 / CIP 103997 / JCM 8858 / NBRC 14720 / NCIMB 2260 / Gabara) (Halobacterium pharaonis).
